Pathway figure: Metabolic Implications of Immune Checkpoint Proteins in Cancer
Paper: Metabolic Implications of Immune Checkpoint Proteins in Cancer. Elizabeth R. Stirling, et al. Cells. 2022 Jan;11(1):179. PMC8750774, F3
Candidate Homo sapiens genes, from OCR of the figure and alias matching: PDCD1, RPL17, CD274, PIK3CA, PIK3CB, PIK3CD, PIK3CG, PIK3R3, PIK3R4, PIK3R5, PIK3R6, PIK3R1, PIK3R2, AKT1, AKT2, AKT3, MTOR, HK1, GCK, HK2, HK3, MAPK3, MAPK1

Caption: Regulation of metabolic signaling of immune checkpoint inhibitors on cancer cells. (A) PD-L1 engagement results in activation of glycolysis and activation of the PI3K/Akt/mTOR pathway. (B) Antibodies to PD-L1 are known to inhibit its metabolic signaling. (C) PD-1 on cancer cells limits Akt and ERK1/2 signaling regulating cancer cell proliferation.
